Taf5 (MGI:MGI:2442144)
Organism: Mus musculus
Type: Gene Ontology causal activity model

Annotated activities:
- Taf5 has DNA binding [direct assay: PMID 18722179]
- Taf5 has promoter-specific chromatin binding; occurs in liver; occurs in nucleus [direct assay: PMID 22323595]
Other statements:
- Taf5 (located in nucleus (part of liver)) [direct assay: PMID 22323595]
- Taf5 (located in nucleus) [direct assay: PMID 18722179]
- Taf5 (part of transcription factor TFIID complex) [sequence orthology: PMID 14580349]